Heme-b (cpd36390) in ModelSEED biochemistry

formula C34H30FeN4O4, charge 0; SMILES C=CC1=C(C)C2=Cc3c(C=C)c(C)c4[n]3[Fe]35[n]6c(c(C)c(CCC(=O)[O-])c6=CC6=[N+]3C(=C4)C(C)=C6CCC(=O)[O-])=CC1=[N+]25; InChIKey QOCWOMMVULSIMA-RGGAHWMASA-L

Synonyms: heme b

MetaCyc Heme-b

Formed in:
- H2O [inside] + ATP [inside] + Heme-b [inside] => ADP [inside] + Phosphate [inside] + H+ [inside] + Heme-b [outside] (rxn41255, EC 7.6.2.d)
- H2O [inside] + ATP [inside] + Heme-b [outside] => ADP [inside] + Phosphate [inside] + H+ [inside] + Heme-b [inside] (rxn58877)
Consumed in:
- H2O2 + Heme-b <=> Heme D (rxn44695)